# 2-amino-3,7-dideoxy-D-threo-hept-6-ulosonate:NAD+ oxidoreductase (deaminating)
KEGG reaction R08569

[Equation]
2-Amino-3,7-dideoxy-D-threo-hept-6-ulosonic acid + H2O + NAD+ <=> 3-Dehydroquinate + Ammonia + NADH + H+

[Compounds]
  H2O (C00001, H2O)
  NAD+ (C00003, C21H28N7O14P2)
  NADH (C00004, C21H29N7O14P2)
  Ammonia (C00014, NH3)
  H+ (C00080, H)
  3-Dehydroquinate (C00944, C7H10O6)
  2-Amino-3,7-dideoxy-D-threo-hept-6-ulosonic acid (C16850, C7H13NO5)

[Substrate-product pairs]
  NAD+ / NADH (RC00001)
  3-Dehydroquinate / 2-Amino-3,7-dideoxy-D-threo-hept-6-ulosonic acid (RC02302)

[Pathways]
  Phenylalanine, tyrosine and tryptophan biosynthesis (map00400)
  Metabolic pathways (map01100)
  Biosynthesis of secondary metabolites (map01110)

[Enzymes]
  3-dehydroquinate synthase II (EC 1.4.1.24)

[Orthologs]
  3-dehydroquinate synthase II (K11646)

[Comment]
  two-step reaction (oxidative deamination, cyclization)
  possibly intermediate (3,7-dideoxy-D-threo-hept-2,6-diulosonic acid)

[Cross-references]
  RHEA: 25959

[References]
  White RH. L-Aspartate semialdehyde and a 6-deoxy-5-ketohexose 1-phosphate are the precursors to the aromatic amino acids in Methanocaldococcus jannaschii. Biochemistry 43:7618-27 (2004) PMID:15182204
